CaMK4/CREB/IRS-2 Cascade Stimulates Proliferation and Inhibits Apoptosis of Beta-Cells
The CaMK4/CREB/IRS-2 Cascade Stimulates Proliferation and Inhibits Apoptosis of β-Cells. Bo Liu, et al. PLoS One. 2012;7(9):e45711. PMC3458088, F5

Glucose enters β-cells via GLUT-2 transporters, and its metabolism generates an increase in the intracellular ATP/ADP ratio (1), which leads to closure of ATP-dependent potassium (K+ATP) channels, generating plasma membrane depolarisation (2). Calcium enters through voltage-dependent calcium channels and binds to calmodulin (CaM), and this complex activates CaMKKs/CaMKs signalling cascades (3). Upon its activation, CaMKK phosphorylates CaMK4, which translocates to the nucleus and phosphorylates the cAMP response element binding protein (CREB) on serine 133 (4). This phosphorylation is responsible for CREB activation which, in turn, binds to the cAMP response element (CRE) on the IRS-2 promoter to increase IRS-2 gene expression (5). IRS-2 maintains β-cell mass by stimulating proliferation and inhibiting apoptosis (6). In addition to this CaMK4/CREB-mediated pathway, calcium/calmodulin-induced activation of CaMK2 and CaMK4 stimulate insulin secretion and insulin gene expression (7) and this results in an autocrine/paracrine activation of the β-cell insulin signalling cascade (8), which ultimately increases β-cell proliferation and reduces apoptosis, at least in part, in an IRS-2-dependent manner (9).

Text mining of the figure suggests these Homo sapiens genes: ATP8A2, CAMK2B, CAMK2A, CAMK2D, CAMK2G, SLC2A2, IRS2, WDTC1, CALM1, CALM2, CALM3, KRIT1, CAMKMT, CAMKK2, CAMK4, CREB1, CREB3, CREB5, CREB3L1, CREB3L2, CREB3L3, CREB3L4, CREM, ATF1, ATF2
